Mafa (MAF bZIP transcription factor A)
Mus musculus, TRRUST v2

Content: regulatory links found by sentence-based text mining and checked by hand

Activated targets (6):
- Glp1r (glucagon-like peptide 1 receptor): PMID 17149590
- Nkx6-1 (NK6 homeobox 1): PMID 17149590
- Pcsk1 (proprotein convertase subtilisin/kexin type 1): PMID 17149590
- Pcx (pyruvate carboxylase): PMID 17149590
- Pdx1 (pancreatic and duodenal homeobox 1): PMID 12551916, 17149590, 18522939
- Slc2a2 (solute carrier family 2 (facilitated glucose transporter), member 2): PMID 17149590

Targets, direction not stated (3):
- G6pc2 (glucose-6-phosphatase, catalytic, 2): PMID 18753309
- Ins2 (insulin II): PMID 16461554, 21830322
- Nrf1 (nuclear respiratory factor 1): PMID 11025215
